Quercetin (part 8 of 13)
Homo sapiens, Comparative Toxicogenomics Database, MeSH D011794

- Acetylcysteine inhibits the reaction [Quercetin results in increased expression of SESN2 protein] (PMID 24535669)
- [pifithrin co-treated with Quercetin] results in increased expression of SESN2 protein (PMID 24535669)
- [SB 203580 co-treated with Quercetin] results in increased expression of SESN2 protein (PMID 24535669)
- SHH protein inhibits the reaction [Quercetin results in decreased expression of SMO protein] (PMID 33070227)
- SHH protein inhibits the reaction [Quercetin results in decreased expression of SNAI1 protein] (PMID 33070227)
- SHH protein inhibits the reaction [Quercetin results in decreased expression of TGFB1 protein] (PMID 33070227)
- SHH protein inhibits the reaction [Quercetin results in decreased expression of VIM protein] (PMID 33070227)
- SHH protein inhibits the reaction [Quercetin results in decreased phosphorylation of SMAD2 protein] (PMID 33070227)
- SHH protein inhibits the reaction [Quercetin results in decreased phosphorylation of SMAD3 protein] (PMID 33070227)
- [Quercetin co-treated with Ascorbic Acid] results in decreased expression of SI mRNA (PMID 17639512)
- Quercetin inhibits the reaction [Isoniazid results in decreased expression of SIRT1 protein] (PMID 31332904)
- Quercetin inhibits the reaction [SLC16A1 protein results in increased uptake of Benzoic Acid] (PMID 17976262)
- Imipramine inhibits the reaction [SLC22A1 protein results in increased uptake of Quercetin] (PMID 24947867)
- Quinidine inhibits the reaction [SLC22A1 protein results in increased uptake of Quercetin] (PMID 24947867)
- SLC22A1 protein results in increased uptake of Quercetin (PMID 24947867)
- Trimethoprim inhibits the reaction [SLC22A1 protein results in increased uptake of Quercetin] (PMID 24947867)
- Quercetin inhibits the reaction [SLC22A11 protein results in increased uptake of Thyroxine] (PMID 38761188)
- Quercetin inhibits the reaction [SLC22A6 protein results in increased susceptibility to 9-((2-phosphonylmethoxy)ethyl)guanine analog] (PMID 23856525)
- Quercetin inhibits the reaction [SLC22A6 protein results in increased susceptibility to N(6)-cyclopropyl-9-(2-phosphonylmethoxyethyl)-2,6-diaminopurine] (PMID 23856525)
- Quercetin inhibits the reaction [SLC22A6 protein results in increased uptake of p-Aminohippuric Acid] (PMID 19605544)
- Quercetin inhibits the reaction [SLC22A8 protein results in increased uptake of estrone sulfate] (PMID 19605544)
- Quercetin inhibits the reaction [SLC23A1 protein results in increased transport of Ascorbic Acid] (PMID 11834736)
- Quercetin inhibits the reaction [SLC23A2 protein results in increased uptake of Ascorbic Acid] (PMID 17092984)
- Quercetin inhibits the reaction [[Methionine deficiency co-treated with Choline deficiency] results in decreased expression of SLC27A5 mRNA] (PMID 25712622)
- Quercetin inhibits the reaction [SLC2A1 protein affects the transport of Glucose] (PMID 14642735)
- Quercetin inhibits the reaction [SLC2A1 protein results in increased uptake of 2-(N-(7-nitrobenz-2-oxa-1,3-diazol-4-yl)amino)-2-deoxyglucose] (PMID 36870413)
- Quercetin inhibits the reaction [SLC5A1 protein results in increased uptake of methylglucoside] (PMID 17495124)
- naringin inhibits the reaction [SLCO1A2 protein results in increased uptake of Quercetin] (PMID 24947867)
- SLCO1A2 protein results in increased uptake of Quercetin (PMID 24947867)
- Sulfobromophthalein inhibits the reaction [SLCO1A2 protein results in increased uptake of Quercetin] (PMID 24947867)
- Verapamil inhibits the reaction [SLCO1A2 protein results in increased uptake of Quercetin] (PMID 24947867)
- Quercetin inhibits the reaction [SLCO1B1 protein results in increased import of Atorvastatin] (PMID 22394605)
- Quercetin inhibits the reaction [SLCO1B1 protein results in increased import of Sulfobromophthalein] (PMID 22394605)
- SLCO1B1 protein results in increased uptake of Quercetin (PMID 24947867)
- Quercetin inhibits the reaction [SLCO1B3 protein results in increased import of Sulfobromophthalein] (PMID 22394605)
- SLCO1B3 protein results in increased uptake of Quercetin (PMID 24947867)
- SLCO2A1 protein results in increased uptake of Quercetin (PMID 24947867)
- Cyclosporine inhibits the reaction [SLCO2B1 protein results in increased uptake of Quercetin] (PMID 24947867)
- estrone sulfate inhibits the reaction [SLCO2B1 protein results in increased uptake of Quercetin] (PMID 24947867)
- SLCO2B1 protein results in increased uptake of Quercetin (PMID 24947867)
- SLCO5A1 protein results in increased uptake of Quercetin (PMID 24947867)
- Quercetin inhibits the reaction [SMAD2 protein modified form binds to SMAD3 protein modified form binds to SMAD4 protein] (PMID 15580028)
- Quercetin inhibits the reaction [SNCA protein binds to SNCA protein] (PMID 20150427)
- Quercetin inhibits the reaction [[Methionine deficiency co-treated with Choline deficiency] results in increased expression of SOCS3 mRNA] (PMID 25712622)
- [Cisplatin co-treated with Quercetin] results in decreased expression of SOD1 mRNA (PMID 16082193)
- [pterostilbene co-treated with Quercetin] results in increased expression of SOD1 protein (PMID 25111660)
- [Quercetin co-treated with Cisplatin] results in increased expression of SOD1 mRNA (PMID 24999622)
- [Quercetin co-treated with kaempferol] results in increased expression of SOD1 protein (PMID 25111660)
- Quercetin inhibits the reaction [Hydrogen Peroxide results in decreased expression of SOD1 protein] (PMID 22902249)
- [pterostilbene co-treated with Quercetin] results in increased expression of SOD2 protein (PMID 18852136)
- Quercetin inhibits the reaction [Hydrogen Peroxide results in decreased expression of SOD2 protein] (PMID 22902249)
- Quercetin inhibits the reaction [tert-Butylhydroperoxide results in decreased expression of SOD2 protein] (PMID 27050144)
- SP1 protein affects the reaction [[pterostilbene co-treated with Quercetin] results in increased expression of SOD2 protein] (PMID 18852136)
- [Quercetin co-treated with Paraquat] results in increased expression of SOD3 mRNA (PMID 22996356)
- [Quercetin co-treated with hyperoside] results in decreased expression of SP1 mRNA (PMID 24173369)
- [Quercetin co-treated with hyperoside] results in decreased expression of SP1 protein (PMID 24173369)
- [Resveratrol co-treated with Quercetin] results in decreased expression of SP1 mRNA (PMID 23530649)
- [Resveratrol co-treated with Quercetin] results in decreased expression of SP1 protein (PMID 23530649)
- SP1 protein promotes the reaction [Quercetin results in increased expression of TNFRSF10B mRNA] (PMID 18980244)
- [Quercetin co-treated with hyperoside] results in decreased expression of SP3 mRNA (PMID 24173369)
- [Quercetin co-treated with hyperoside] results in decreased expression of SP3 protein (PMID 24173369)
- [Resveratrol co-treated with Quercetin] results in decreased expression of SP3 mRNA (PMID 23530649)
- [Resveratrol co-treated with Quercetin] results in decreased expression of SP3 protein (PMID 23530649)
- [Quercetin co-treated with hyperoside] results in decreased expression of SP4 mRNA (PMID 24173369)
- [Quercetin co-treated with hyperoside] results in decreased expression of SP4 protein (PMID 24173369)
- [Resveratrol co-treated with Quercetin] results in decreased expression of SP4 mRNA (PMID 23530649)
- [Resveratrol co-treated with Quercetin] results in decreased expression of SP4 protein (PMID 23530649)
- Quercetin inhibits the reaction [Acetaminophen results in decreased expression of SQSTM mRNA] (PMID 25881548)
- Quercetin inhibits the reaction [clivorine results in decreased expression of SQSTM mRNA] (PMID 25881548)
- 3-methyladenine inhibits the reaction [Quercetin results in decreased expression of SQSTM1 protein] (PMID 28251795)
- benzyloxycarbonyl-valyl-alanyl-aspartyl-fluoromethane inhibits the reaction [Quercetin results in decreased expression of SQSTM1 protein] (PMID 28251795)
- pyrazolanthrone inhibits the reaction [Quercetin results in increased expression of SQSTM1 protein] (PMID 25881548)
- Quercetin inhibits the reaction [Glucose results in increased expression of SREBF1 protein] (PMID 23647015)
- 2-(2-amino-3-methoxyphenyl)-4H-1-benzopyran-4-one inhibits the reaction [Quercetin results in increased metabolism of and affects the localization of SREBF2 protein] (PMID 22388943)
- pyrazolanthrone inhibits the reaction [Quercetin results in increased metabolism of and affects the localization of SREBF2 protein] (PMID 22388943)
- Quercetin inhibits the reaction [Glucose results in increased expression of SREBF2 protein] (PMID 23647015)
- Quercetin results in increased metabolism of and affects the localization of SREBF2 protein (PMID 22388943)
- Quercetin inhibits the reaction [STAT1 protein modified form binds to TRADD protein] (PMID 16077199)
- [Vitamin E co-treated with Quercetin co-treated with kaempferol co-treated with 3,4-dihydroxyphenylethanol] results in decreased expression of STAT2 mRNA (PMID 16797527)
- [Docetaxel co-treated with epigallocatechin gallate co-treated with Quercetin] results in decreased expression of and results in decreased phosphorylation of STAT3 protein (PMID 25655047)
- Docetaxel promotes the reaction [[epigallocatechin gallate co-treated with Quercetin] results in decreased phosphorylation of STAT3 protein] (PMID 25655047)
- [epigallocatechin gallate co-treated with Quercetin] promotes the reaction [Docetaxel results in decreased phosphorylation of STAT3 protein] (PMID 25655047)
- [epigallocatechin gallate co-treated with Quercetin] results in decreased expression of and results in decreased phosphorylation of STAT3 protein (PMID 25655047)
- Quercetin inhibits the reaction [Lipopolysaccharides results in decreased phosphorylation of STAT3 protein] (PMID 32329368)
- Quercetin inhibits the reaction [Oxygen deficiency results in increased phosphorylation of STAT3 protein] (PMID 20153296)
- Quercetin promotes the reaction [arctigenin results in decreased phosphorylation of STAT3 protein] (PMID 25380086)
- Quercetin results in decreased activity of and results in decreased phosphorylation of STAT3 protein (PMID 27175602)
- Quercetin results in decreased phosphorylation of and affects the localization of STAT3 protein (PMID 24275163)
- [Quercetin analog co-treated with Gold analog] results in decreased phosphorylation of STAT5 protein (PMID 27470402)
- [Quercetin co-treated with Ascorbic Acid] results in increased expression of STK17B mRNA (PMID 17639512)
- [Quercetin co-treated with SULT1A1 protein] results in decreased sulfation of Ethinyl Estradiol (PMID 15483196)
- Quercetin inhibits the reaction [SULT1A1 protein results in decreased sulfation of bisphenol A] (PMID 12206822)
- SULT1A1 protein SNP results in increased sulfation of Quercetin (PMID 17293380)
- [Quercetin co-treated with SULT1A3 protein] results in decreased sulfation of Ethinyl Estradiol (PMID 15483196)
- [Quercetin co-treated with Ascorbic Acid] results in decreased expression of SULT1C1 mRNA (PMID 17639512)
- [Quercetin co-treated with SULT1E1 protein] results in decreased sulfation of Ethinyl Estradiol (PMID 15483196)
- SULT1E1 protein results in increased sulfation of and results in decreased activity of Quercetin (PMID 17293380)
- [Quercetin co-treated with Ascorbic Acid] results in decreased expression of SULT2A1 mRNA (PMID 17639512)
- [Cisplatin co-treated with Quercetin] results in decreased activity of TERT protein (PMID 16082193)
- [Quercetin co-treated with Ascorbic Acid] results in decreased expression of TF mRNA (PMID 17639512)
- Quercetin inhibits the reaction [Lipopolysaccharides results in increased activity of TF protein] (PMID 16507316)
- Tamoxifen inhibits the reaction [Quercetin results in increased expression of TFF1 mRNA] (PMID 32530119)
- [Quercetin co-treated with Ascorbic Acid] results in decreased expression of TFF2 mRNA (PMID 17639512)
- ferric citrate inhibits the reaction [Quercetin results in increased expression of TFRC protein] (PMID 17364964)
- [Quercetin co-treated with TGFA protein] results in increased expression of TNF mRNA (PMID 21756928)
- [Quercetin co-treated with Ascorbic Acid] results in increased expression of TGFB1 mRNA (PMID 17639512)
- Quercetin binds to and results in decreased activity of TGM2 protein (PMID 23117658)
- Quercetin promotes the reaction [Cholesterol, LDL results in increased expression of TIMP1 mRNA] (PMID 11414687)
- Quercetin promotes the reaction [Tetradecanoylphorbol Acetate results in increased expression of TIMP1 mRNA] (PMID 11414687)
- Quercetin inhibits the reaction [Hydrogen Peroxide results in decreased expression of TJP1 protein] (PMID 20445016)
- Quercetin inhibits the reaction [Indomethacin affects the localization of TJP1 protein] (PMID 23668856)
- Quercetin inhibits the reaction [Indomethacin results in decreased expression of TJP1 mRNA] (PMID 23668856)
- Quercetin inhibits the reaction [Rotenone affects the localization of TJP1 protein] (PMID 23668856)
- Quercetin analog inhibits the reaction [[24-hydroxycholesterol co-treated with 27-hydroxycholesterol co-treated with cholest-5-en-3 beta,7 alpha-diol] results in increased expression of TLR4 mRNA] (PMID 24802026)
- Quercetin analog inhibits the reaction [24-hydroxycholesterol results in increased expression of TLR4 mRNA] (PMID 24802026)
- Quercetin analog inhibits the reaction [27-hydroxycholesterol results in increased expression of TLR4 mRNA] (PMID 24802026)
- Quercetin inhibits the reaction [[24-hydroxycholesterol co-treated with 27-hydroxycholesterol co-treated with cholest-5-en-3 beta,7 alpha-diol] results in increased expression of TLR4 mRNA] (PMID 24802026)
- Quercetin inhibits the reaction [24-hydroxycholesterol results in increased expression of TLR4 mRNA] (PMID 24802026)
- Quercetin inhibits the reaction [27-hydroxycholesterol results in increased expression of TLR4 mRNA] (PMID 24802026)
- Quercetin inhibits the reaction [nickel chloride results in increased expression of TLR4 mRNA] (PMID 30016632)
- Quercetin inhibits the reaction [nickel chloride results in increased expression of TLR4 protein] (PMID 30016632)
- Quercetin promotes the reaction [prolinedithiocarbamate results in decreased expression of TLR4 protein] (PMID 27279714)
- Quercetin promotes the reaction [TLR4 protein affects the expression of TLR4 protein] (PMID 27279714)
- [Quercetin co-treated with Ascorbic Acid] results in increased expression of TM4SF1 mRNA (PMID 17639512)
- [Quercetin co-treated with Ascorbic Acid] results in decreased expression of TMPRSS6 mRNA (PMID 17639512)
- [bisphenol A co-treated with Quercetin metabolite] results in increased expression of TNF mRNA (PMID 36982678)
- [bisphenol A co-treated with Quercetin] results in increased expression of TNF mRNA (PMID 36982678)
- Quercetin affects the reaction [beta Carotene affects the reaction [Tetradecanoylphorbol Acetate results in increased secretion of TNF protein]] (PMID 19135038)
- [Quercetin co-treated with dinitrophenyl-human serum albumin conjugate] affects the secretion of TNF protein (PMID 31672514)
- Quercetin inhibits the reaction [Benzo(a)pyrene results in increased secretion of TNF protein] (PMID 21447443)
- Quercetin inhibits the reaction [beta Carotene promotes the reaction [Benzo(a)pyrene results in increased secretion of TNF protein]] (PMID 21447443)
- Quercetin inhibits the reaction [Glucose results in increased expression of TNF mRNA] (PMID 19557821)
- Quercetin inhibits the reaction [Glucose results in increased expression of TNF protein] (PMID 19557821)
- Quercetin inhibits the reaction [Hydrogen Peroxide results in increased expression of TNF mRNA] (PMID 20361964)
- Quercetin inhibits the reaction [[lipopolysaccharide, E coli O55-B5 co-treated with TNF protein] results in increased expression of VCAM1 mRNA] (PMID 17880982)
- Quercetin inhibits the reaction [[lipopolysaccharide, E coli O55-B5 co-treated with TNF protein] results in increased expression of VCAM1 protein] (PMID 17880982)
- Quercetin inhibits the reaction [Lipopolysaccharides results in increased expression of TNF mRNA] (PMID 17929310)
- Quercetin inhibits the reaction [[Methionine deficiency co-treated with Choline deficiency] results in increased expression of TNF mRNA] (PMID 25712622)
- Quercetin inhibits the reaction [nickel chloride results in increased expression of TNF protein] (PMID 30016632)
- Quercetin inhibits the reaction [ochratoxin A results in increased expression of TNF protein] (PMID 25532488)
- Quercetin inhibits the reaction [Oleic Acid results in increased expression of TNF mRNA] (PMID 23348005)
- Quercetin inhibits the reaction [Oleic Acid results in increased expression of TNF protein] (PMID 23348005)
- Quercetin inhibits the reaction [Palmitates results in increased secretion of TNF protein] (PMID 23504962)
- Quercetin inhibits the reaction [[Tetradecanoylphorbol Acetate co-treated with Calcimycin] results in increased expression of TNF mRNA] (PMID 17588137, 18958421)
- Quercetin inhibits the reaction [[Tetradecanoylphorbol Acetate co-treated with Calcimycin] results in increased secretion of TNF protein] (PMID 17588137, 18958421)
- Quercetin inhibits the reaction [Tetradecanoylphorbol Acetate results in increased secretion of TNF protein] (PMID 19135038)
- Quercetin inhibits the reaction [TNF protein results in increased abundance of Hydrogen Peroxide] (PMID 16794257)
- Quercetin inhibits the reaction [TNF protein results in increased expression of VCAM1 mRNA] (PMID 15113938, 18489909)
- Quercetin inhibits the reaction [TNF protein results in increased expression of VCAM1 protein] (PMID 15113938, 18489909, 21601209)
- Quercetin inhibits the reaction [Tetradecanoylphorbol Acetate results in increased expression of TNFAIP3 mRNA] (PMID 20438634)
- Nystatin inhibits the reaction [Quercetin affects the localization of TNFRSF10A protein] (PMID 17876056)
- Quercetin promotes the reaction [TNFSF10 protein affects the localization of TNFRSF10A protein] (PMID 17876056)
- Acetylcysteine inhibits the reaction [Quercetin results in increased expression of TNFRSF10B protein] (PMID 24612139)
- Go 6976 inhibits the reaction [Quercetin results in increased expression of TNFRSF10B protein] (PMID 17548900)
- mithramycin A inhibits the reaction [Quercetin results in increased expression of TNFRSF10B mRNA] (PMID 18980244)
- Nystatin inhibits the reaction [Quercetin affects the localization of TNFRSF10B protein] (PMID 17876056)
- Quercetin promotes the reaction [TNFSF10 protein affects the localization of TNFRSF10B protein] (PMID 17876056)
- Quercetin results in increased expression of and results in increased stability of TNFRSF10B protein (PMID 20096292)
- [TNFSF10 protein co-treated with Quercetin] results in increased expression of TNFRSF10B protein (PMID 24612139)
- [trichostatin A co-treated with Quercetin] results in increased expression of TNFRSF10B mRNA (PMID 30958996)
- [trichostatin A co-treated with Quercetin] results in increased expression of TNFRSF10B protein (PMID 30958996)
- [Vorinostat co-treated with Quercetin] results in increased expression of TNFRSF10B protein (PMID 30958996)
- [Quercetin co-treated with Ascorbic Acid] results in decreased expression of TNFSF10 mRNA (PMID 17639512)
- [Cisplatin co-treated with Quercetin] results in decreased expression of TP53 mRNA (PMID 27514524)
- Ellagic Acid promotes the reaction [Quercetin results in increased phosphorylation of TP53 protein] (PMID 15735102)
- pifithrin inhibits the reaction [Ellagic Acid promotes the reaction [Quercetin results in increased phosphorylation of TP53 protein]] (PMID 15735102)
- pifithrin inhibits the reaction [Quercetin results in increased phosphorylation of TP53 protein] (PMID 15735102, 22983795)
- [Quercetin analog co-treated with Nickel] results in increased expression of TP53 protein (PMID 20577783)
- Quercetin inhibits the reaction [Hydrogen Peroxide results in increased expression of TP53 protein] (PMID 25108166)
- Quercetin inhibits the reaction [Hydrogen Peroxide results in increased phosphorylation of and results in increased activity of TP53 protein] (PMID 15795422)
- Quercetin inhibits the reaction [Lipopolysaccharides results in increased expression of TP53 protein] (PMID 32329368)
- Quercetin results in decreased degradation of and results in increased stability of TP53 mRNA (PMID 18323654)
- Quercetin results in decreased ubiquitination of and results in increased stability of TP53 protein (PMID 18323654)
- Quercetin results in increased expression of and affects the localization of TP53 protein (PMID 23918355)
- Quercetin results in increased expression of and results in increased phosphorylation of TP53 protein (PMID 15177039, 15735102, 18323654)
- Quercetin results in increased phosphorylation of and results in increased activity of TP53 protein (PMID 25078064)
- Tamoxifen affects the reaction [Quercetin affects the expression of TP53 mRNA] (PMID 32530119)
- [Quercetin co-treated with Ascorbic Acid] results in decreased expression of TP53TG1 mRNA (PMID 17639512)
- [bisphenol A co-treated with Quercetin metabolite] results in increased expression of TP73 mRNA (PMID 36982678)
- [bisphenol A co-treated with Quercetin] results in increased expression of TP73 mRNA (PMID 36982678)
- [Quercetin co-treated with Ascorbic Acid] results in increased expression of TRIB3 mRNA (PMID 17639512)
- VDR promotes the reaction [Quercetin results in increased expression of TRPV6 mRNA] (PMID 26366751)
- Quercetin inhibits the reaction [Glucose results in increased expression of TXNIP protein] (PMID 23647015)
- Cycloheximide inhibits the reaction [Quercetin results in increased activity of TYR protein] (PMID 14717847)
- Dactinomycin inhibits the reaction [Quercetin results in increased activity of TYR protein] (PMID 14717847)
- TYR protein results in increased metabolism of Quercetin (PMID 18001220)
- TYR protein results in increased susceptibility to Quercetin (PMID 18001220)
- [Quercetin co-treated with Cisplatin] results in increased expression of UCP2 mRNA (PMID 24999622)
- chrysin promotes the reaction [UGT1A1 protein results in increased glucuronidation of Quercetin] (PMID 11442279)
- UGT1A1 protein results in increased glucuronidation of Quercetin (PMID 11442279, 14557274)
- [Quercetin co-treated with Ascorbic Acid] results in increased expression of UGT1A10 mRNA (PMID 17639512)
- UGT1A10 protein results in increased glucuronidation of Quercetin (PMID 14557274)
- UGT1A3 mutant form affects the glucuronidation of Quercetin (PMID 16738032)
- UGT1A3 protein results in increased glucuronidation of Quercetin (PMID 15609409, 16738032)
- UGT1A7 protein results in increased glucuronidation of Quercetin (PMID 14557274)
- UGT1A8 protein results in increased glucuronidation of Quercetin (PMID 14557274)
- [Quercetin co-treated with Ascorbic Acid] results in increased expression of UGT1A9 mRNA (PMID 17639512)
- UGT1A9 protein results in increased glucuronidation of Quercetin (PMID 14557274)
- [Quercetin co-treated with Ascorbic Acid] results in decreased expression of UGT2B15 mRNA (PMID 17639512)
- UGT2B15 protein results in increased metabolism of Quercetin (PMID 7835232)
- Quercetin promotes the reaction [Lipopolysaccharides results in increased expression of VCAM1 mRNA] (PMID 21371465)
- VDR results in increased susceptibility to Quercetin (PMID 26366751)
- 2-Methoxyestradiol promotes the reaction [Quercetin results in decreased expression of VEGFA mRNA] (PMID 26011145)
- 2-Methoxyestradiol promotes the reaction [Quercetin results in decreased expression of VEGFA protein] (PMID 26011145)
- Quercetin inhibits the reaction [cobaltous chloride results in increased expression of VEGFA mRNA] (PMID 26800359)
- Quercetin inhibits the reaction [Hydrogen Peroxide results in increased expression of VEGFA mRNA] (PMID 20021702)
- Quercetin inhibits the reaction [Oxygen deficiency results in increased secretion of VEGFA protein] (PMID 20153296)
- Quercetin inhibits the reaction [Tetradecanoylphorbol Acetate results in increased expression of VEGFA mRNA] (PMID 20438634)
- Quercetin promotes the reaction [2-Methoxyestradiol results in decreased expression of VEGFA mRNA] (PMID 26011145)
- Quercetin promotes the reaction [2-Methoxyestradiol results in decreased expression of VEGFA protein] (PMID 26011145)
- Quercetin promotes the reaction [Oxygen deficiency results in increased expression of and results in increased localization of VEGFA protein] (PMID 20153296)
- Lithium Chloride inhibits the reaction [Quercetin results in decreased expression of WNT5A protein] (PMID 34219513)
- [bisphenol A co-treated with Quercetin metabolite] results in increased expression of WT1 mRNA (PMID 36982678)
- [bisphenol A co-treated with Quercetin] results in increased expression of WT1 mRNA (PMID 36982678)
- [Quercetin co-treated with Ascorbic Acid] results in decreased expression of WWTR1 mRNA (PMID 17639512)
- Quercetin inhibits the reaction [Calcimycin results in increased splicing of XBP1 mRNA] (PMID 19428936)
- [Quercetin results in increased splicing of XBP1 mRNA] which results in increased expression of XBP1 protein alternative form (PMID 19017364, 19017364)
- Arsenic Trioxide promotes the reaction [Quercetin results in decreased expression of XIAP protein] (PMID 18359480)
- XPC protein affects the susceptibility to Quercetin (PMID 22280988)
- [Quercetin co-treated with Ascorbic Acid] results in decreased expression of XPNPEP2 mRNA (PMID 17639512)
- [Quercetin co-treated with hyperoside] results in increased expression of ZBTB10 mRNA (PMID 24173369)
- [Resveratrol co-treated with Quercetin] results in increased expression of ZBTB10 mRNA (PMID 23530649)
- [Quercetin co-treated with Ascorbic Acid] results in increased expression of ZNF165 mRNA (PMID 17639512)

Effects on cell and tissue processes:
- Quercetin results in decreased 1-phosphatidylinositol 4-kinase activity, in Ovary, Cell Line, Tumor (PMID 9381980)
- Quercetin results in decreased 1-phosphatidylinositol 4-kinase activity, in Breast, Cell Line, Tumor (PMID 9381980)
- [Quercetin results in decreased 1-phosphatidylinositol 4-kinase activity] which results in decreased abundance of Inositol 1,4,5-Trisphosphate, in Breast, Cell Line, Tumor (PMID 9381980)
- [Quercetin results in decreased 1-phosphatidylinositol 4-kinase activity] which results in decreased abundance of Inositol 1,4,5-Trisphosphate, in Ovary, Cell Line, Tumor (PMID 9381980)
- Quercetin inhibits the reaction [Silver analog results in decreased acid phosphatase activity], in Caco-2 Cells (PMID 27113704)
- [Quercetin affects cellular response to UV-B] which results in decreased activation of protein kinase B activity, in Keratinocytes, Cell Line (PMID 19138980)
- Quercetin inhibits the reaction [[Methionine deficiency co-treated with Choline deficiency] results in increased activation of protein kinase B activity], in Liver, Cell Line, Tumor (PMID 25712622)
- Quercetin inhibits the reaction [Palmitates inhibits the reaction [INS protein results in increased activation of protein kinase B activity]], in Human Umbilical Vein Endothelial Cells (PMID 23504962)
- Quercetin results in decreased activation of protein kinase B activity, in Myeloid Progenitor Cells, Cell Line, Tumor (PMID 25293876)
- Quercetin results in decreased activation of protein kinase B activity, in Lung, Cell Line, Tumor (PMID 17548900)
- Quercetin results in decreased activation of protein kinase B activity, in Neuroglia, Cell Line, Tumor (PMID 25481090, 27468969)
- Quercetin results in decreased activation of protein kinase B activity, in Keratinocytes, Cell Line (PMID 19138980)
- Quercetin results in decreased activation of protein kinase B activity, in Lung, Epithelial Cells (PMID 23099361)
- [Quercetin results in decreased activation of protein kinase B activity] which results in decreased expression of BIRC5 protein, in Lung, Cell Line, Tumor (PMID 17548900)
- [Quercetin results in decreased activation of protein kinase B activity] which results in increased positive regulation of keratinocyte apoptotic process, in Keratinocytes, Cell Line (PMID 19138980)
- Quercetin results in decreased activation of protein kinase C activity, in Hep G2 Cells (PMID 26311153)
- Quercetin inhibits the reaction [Silver analog results in increased alkaline phosphatase activity], in Caco-2 Cells (PMID 27113704)
- Quercetin results in increased antioxidant activity, in Hep G2 Cells (PMID 25111660)
- Quercetin results in increased apoptotic chromosome condensation, in HL-60 Cells (PMID 28251795)
- EGF protein inhibits the reaction [Quercetin results in increased apoptotic DNA fragmentation], in Pancreas, Cell Line, Tumor (PMID 12168845)
- EGF protein inhibits the reaction [Quercetin results in increased apoptotic DNA fragmentation], in Skin, Cell Line, Tumor (PMID 10556937)
- Quercetin results in increased apoptotic DNA fragmentation, in Prostate, Cell Line, Tumor (PMID 22431435)
- Quercetin results in increased apoptotic DNA fragmentation, in Pancreas, Cell Line, Tumor (PMID 12168845)
- Quercetin results in increased apoptotic DNA fragmentation, in HL-60 Cells (PMID 21165570)
- Quercetin results in increased apoptotic DNA fragmentation, in Lung, Cell Line, Tumor (PMID 14688022, 22200874, 23727915)
- Quercetin results in increased apoptotic DNA fragmentation, in Skin, Cell Line, Tumor (PMID 10556937)
- Quercetin results in increased apoptotic DNA fragmentation, in K562 Cells (PMID 9381980)
- Quercetin results in increased apoptotic DNA fragmentation, in Colon, Cell Line (PMID 14750173)
- 2-Methoxyestradiol promotes the reaction [Quercetin results in increased apoptotic process], in Prostate, Cell Line, Tumor (PMID 26011145)
- 6-chloro-2,3,4,9-tetrahydro-1H-carbazole-1-carboxamide inhibits the reaction [Quercetin inhibits the reaction [Isoniazid results in increased apoptotic process]], in Hep G2 Cells (PMID 31332904)
